BAIAP2: innate immunity interactions
Curated in InnateDB. Organism: Homo sapiens.

- APP interacts with BAIAP2 (physical association). protein array, PMID 21832049